Kinase: STK38 (serine/threonine kinase 38)
Organism: Homo sapiens
Source: PhosphoSitePlus kinase-substrate dataset
Notation: residue and position, then seven residues on each side, with modifiable residues in lower case

Substrates (6):
- KIF23 (kinesin family member 23): S814 LRHRRsRsAGDRWVD in MKLP1_Arf_bdg (in vitro); S716 QLHRRsNsCsSISVA (in vitro)
- RAB3IP (RAB3A interacting protein): S288 KGHTRNKstSSAMSG (in vitro)
- YAP1 (Yes1 associated transcriptional regulator): S61 IVHVRGDsEtDLEAL (in vitro); S164 AQHLRQssFEIPDDV (in vitro); S127 PQHVRAHssPAsLQL (in vivo and in vitro); S109 ksHsRQAstDAGtAG (in vitro)
- XPO1 (exportin 1): S1055 EKHKRQMsVPGIFNP (in vivo)
- STK38 (serine/threonine kinase 38): T444 DWVFINytyKRFEGL in Pkinase_C (in vivo and in vitro); S281 NRRQLAFstVGtPDy in Pkinase (in vivo and in vitro)
- PI4KB (phosphatidylinositol 4-kinase beta): S277 RTHQRSKsDATASIS (in vitro, mouse kinase)
